Ligand: Ppbp
Organism: Mus musculus

Receptors in cell-cell communication lists:
1. Cxcr2 (C-X-C chemokine receptor type 2): listed by Baccin 2020, Cain 2020, CellChatDB v2, CellTalkDB, ConnectomeDB2025, NicheNet v1, Yuzwa 2016; CXCL signalling; secreted signaling; KEGG: mmu04060; inferred from the human pair; Chemokine; secreted ligand; curators' verdict: not expressed; PMID 24335961, 8137938, 8195702, 8702798
2. Cxcr1 (C-X-C chemokine receptor type 1): listed by Baccin 2020, Cain 2020, CellTalkDB, NicheNet v1, Yuzwa 2016; Chemokine; secreted ligand; curators' verdict: not expressed; PMID 24335961, 8137938, 8195702, 1427896
3. Gabbr1 (Gamma-aminobutyric acid type B receptor subunit 1): listed by NicheNet v1, Yuzwa 2016; predicted
4. Il7r (Interleukin-7 receptor subunit alpha): listed by NicheNet v1, Yuzwa 2016; predicted
5. Ackr1 (Atypical chemokine receptor 1): listed by Cain 2020
6. Ackr3 (Atypical chemokine receptor 3): listed by NicheNet v1; predicted
7. Adora1 (Adenosine receptor A1): listed by NicheNet v1; predicted
8. Adora3 (Adenosine receptor A3): listed by NicheNet v1; predicted
9. Adra1b (Alpha-1B adrenergic receptor): listed by Yuzwa 2016
10. Adra2a (Alpha-2A adrenergic receptor): listed by NicheNet v1; predicted
11. Adra2b (Alpha-2B adrenergic receptor): listed by NicheNet v1; predicted
12. Adra2c (Alpha-2C adrenergic receptor): listed by NicheNet v1; predicted
13. Agtr2 (Type-2 angiotensin II receptor): listed by NicheNet v1; predicted
14. Aplnr (Apelin receptor): listed by NicheNet v1; predicted
15. Bdkrb1 (B1 bradykinin receptor): listed by NicheNet v1; predicted
16. Bdkrb2 (B2 bradykinin receptor): listed by NicheNet v1; predicted
17. C3ar1 (C3a anaphylatoxin chemotactic receptor): listed by NicheNet v1; predicted
18. C5ar1 (C5a anaphylatoxin chemotactic receptor 1): listed by NicheNet v1; predicted
19. Casr (Extracellular calcium-sensing receptor): listed by NicheNet v1; predicted
20. Ccr1 (C-C chemokine receptor type 1): listed by NicheNet v1; predicted
21. Ccr10 (C-C chemokine receptor type 10): listed by NicheNet v1; predicted
22. Ccr2 (C-C chemokine receptor type 2): listed by NicheNet v1; predicted
23. Ccr3 (Probable C-C chemokine receptor type 3): listed by NicheNet v1; predicted
24. Ccr4 (C-C chemokine receptor type 4): listed by NicheNet v1; predicted
25. Ccr5 (C-C chemokine receptor type 5): listed by NicheNet v1; predicted
26. Ccr6 (C-C chemokine receptor type 6): listed by NicheNet v1; predicted
27. Ccr7 (C-C chemokine receptor type 7): listed by NicheNet v1; predicted
28. Ccr8 (C-C chemokine receptor type 8): listed by NicheNet v1; predicted
29. Ccr9 (C-C chemokine receptor type 9): listed by NicheNet v1; predicted
30. Chrm2 (Muscarinic acetylcholine receptor M2): listed by NicheNet v1; predicted
31. Chrm4 (Muscarinic acetylcholine receptor M4): listed by NicheNet v1; predicted
32. Cnr1 (Cannabinoid receptor 1): listed by NicheNet v1; predicted
33. Cnr2 (Cannabinoid receptor 2): listed by NicheNet v1; predicted
34. Csnk2a1 (Casein kinase II subunit alpha): listed by Ding 2016
35. Cxcr3 (C-X-C chemokine receptor type 3): listed by NicheNet v1; predicted
36. Cxcr4 (C-X-C chemokine receptor type 4): listed by NicheNet v1; predicted
37. Cxcr5 (C-X-C chemokine receptor type 5): listed by NicheNet v1; predicted
38. Cxcr6 (C-X-C chemokine receptor type 6): listed by NicheNet v1; predicted
39. Derl1 (Derlin-1): listed by Yuzwa 2016
40. Drd2 (Dopamine receptor D2): listed by NicheNet v1; predicted
41. Drd3 (Dopamine receptor D3): listed by NicheNet v1; predicted
42. Drd4 (Dopamine receptor D4): listed by NicheNet v1; predicted
43. Fpr1 (N-formyl peptide receptor 1): listed by NicheNet v1; predicted
44. Fpr2 (Formyl peptide receptor 2): listed by NicheNet v1; predicted
45. Gabbr2 (Gamma-aminobutyric acid type B receptor subunit 2): listed by NicheNet v1; predicted
46. Galr1 (Galanin receptor type 1): listed by NicheNet v1; predicted
47. Galr2 (Galanin receptor type 2): listed by NicheNet v1; predicted
48. Galr3 (Galanin receptor type 3): listed by NicheNet v1; predicted
49. Gper1 (G protein-coupled estrogen receptor 1): listed by NicheNet v1; predicted
50. Gpr17 (Uracil nucleotide/cysteinyl leukotriene receptor): listed by NicheNet v1; predicted
51. Gpr18 (N-arachidonyl glycine receptor): listed by NicheNet v1; predicted
52. Gpr55 (G protein-coupled receptor 55): listed by NicheNet v1; predicted
53. Grm2 (Metabotropic glutamate receptor 2): listed by NicheNet v1; predicted
54. Grm3 (Metabotropic glutamate receptor 3): listed by NicheNet v1; predicted
55. Grm4 (Metabotropic glutamate receptor 4): listed by NicheNet v1; predicted
56. Grm6 (Metabotropic glutamate receptor 6): listed by NicheNet v1; predicted
57. Grm7 (Metabotropic glutamate receptor 7): listed by NicheNet v1; predicted
58. Grm8 (Metabotropic glutamate receptor 8): listed by NicheNet v1; predicted
59. Hcar1 (Hydroxycarboxylic acid receptor 1): listed by NicheNet v1; predicted
60. Hcar2 (Hydroxycarboxylic acid receptor 2): listed by NicheNet v1; predicted
61. Hrh3 (Histamine H3 receptor): listed by NicheNet v1; predicted
62. Hrh4 (Histamine H4 receptor): listed by NicheNet v1; predicted
63. Htr1a (5-hydroxytryptamine receptor 1A): listed by NicheNet v1; predicted
64. Htr1b (5-hydroxytryptamine receptor 1B): listed by NicheNet v1; predicted
65. Htr1d (5-hydroxytryptamine receptor 1D): listed by NicheNet v1; predicted
66. Htr1f (5-hydroxytryptamine receptor 1F): listed by NicheNet v1; predicted
67. Htr5a (5-hydroxytryptamine receptor 5A): listed by NicheNet v1; predicted
68. Itga2 (Integrin alpha-2): listed by Yuzwa 2016
69. Itgb5 (Integrin beta-5): listed by Yuzwa 2016
70. Lpar1 (Lysophosphatidic acid receptor 1): listed by NicheNet v1; predicted
71. Lpar2 (Lysophosphatidic acid receptor 2): listed by NicheNet v1; predicted
72. Lpar3 (Lysophosphatidic acid receptor 3): listed by NicheNet v1; predicted
73. Lpar5 (Lysophosphatidic acid receptor 5): listed by NicheNet v1; predicted
74. Mchr1 (Melanin-concentrating hormone receptor 1): listed by NicheNet v1; predicted
75. Mtnr1a (Melatonin receptor type 1A): listed by NicheNet v1; predicted
76. Mtnr1b (Melatonin receptor type 1B): listed by NicheNet v1; predicted
77. Ncoa3 (Nuclear receptor coactivator 3): listed by Yuzwa 2016
78. Nmur1 (Neuromedin-U receptor 1): listed by NicheNet v1; predicted
79. Nmur2 (Neuromedin-U receptor 2): listed by NicheNet v1; predicted
80. Npbwr1 (Neuropeptides B/W receptor type 1): listed by NicheNet v1; predicted
81. Npy1r (Neuropeptide Y receptor type 1): listed by NicheNet v1; predicted
82. Npy2r (Neuropeptide Y receptor type 2): listed by NicheNet v1; predicted
83. Npy4r (Neuropeptide Y receptor type 4): listed by NicheNet v1; predicted
84. Npy5r (Neuropeptide Y receptor type 5): listed by NicheNet v1; predicted
85. OR3A2: listed by Yuzwa 2016
86. Oprd1 (Delta-type opioid receptor): listed by NicheNet v1; predicted
87. Oprk1 (Kappa-type opioid receptor): listed by NicheNet v1; predicted
88. Oprl1 (Nociceptin receptor): listed by NicheNet v1; predicted
89. Oprm1 (Mu-type opioid receptor): listed by NicheNet v1; predicted
90. Or2t6: listed by Yuzwa 2016
91. Or8d2: listed by Yuzwa 2016
92. Oxgr1 (2-oxoglutarate receptor 1): listed by NicheNet v1; predicted
93. P2ry12 (P2Y purinoceptor 12): listed by NicheNet v1; predicted
94. P2ry13 (P2Y purinoceptor 13): listed by NicheNet v1; predicted
95. P2ry14 (P2Y purinoceptor 14): listed by NicheNet v1; predicted
96. P2ry4 (P2Y purinoceptor 4): listed by NicheNet v1; predicted
97. Ptgdr2 (Prostaglandin D2 receptor 2): listed by NicheNet v1; predicted
98. Ptger3 (Prostaglandin E2 receptor EP3 subtype): listed by NicheNet v1; predicted
99. Rxfp3 (Relaxin-3 receptor 1): listed by NicheNet v1; predicted
100. Rxfp4 (Relaxin-3 receptor 2): listed by NicheNet v1; predicted
101. Ryr2 (Ryanodine receptor 2): listed by Yuzwa 2016
102. S1pr1 (Sphingosine 1-phosphate receptor 1): listed by NicheNet v1; predicted
103. S1pr2 (Sphingosine 1-phosphate receptor 2): listed by NicheNet v1; predicted
104. S1pr3 (Sphingosine 1-phosphate receptor 3): listed by NicheNet v1; predicted
105. S1pr4 (Sphingosine 1-phosphate receptor 4): listed by NicheNet v1; predicted
106. S1pr5 (Sphingosine 1-phosphate receptor 5): listed by NicheNet v1; predicted
107. Slc1a5 (Neutral amino acid transporter B(0)): listed by Yuzwa 2016
108. Sstr1 (Somatostatin receptor type 1): listed by NicheNet v1; predicted
109. Sstr2 (Somatostatin receptor type 2): listed by NicheNet v1; predicted
110. Sstr3 (Somatostatin receptor type 3): listed by NicheNet v1; predicted
111. Sstr4 (Somatostatin receptor type 4): listed by NicheNet v1; predicted
112. Sstr5 (Somatostatin receptor type 5): listed by NicheNet v1; predicted
113. Sucnr1 (Succinate receptor 1): listed by NicheNet v1; predicted
114. Tas2r108: listed by NicheNet v1; predicted
115. Tas2r114 (Taste receptor type 2 member 114): listed by NicheNet v1; predicted
116. Tas2r118: listed by NicheNet v1; predicted
117. Tas2r119 (Taste receptor type 2 member 119): listed by NicheNet v1; predicted
118. Tas2r120 (Taste receptor type 2 member 120): listed by NicheNet v1; predicted
119. Tas2r121: listed by NicheNet v1; predicted
120. Tas2r126: listed by NicheNet v1; predicted
121. Tas2r130: listed by NicheNet v1; predicted
122. Tas2r135 (Taste receptor type 2 member 135): listed by NicheNet v1; predicted
123. Tas2r136 (Taste receptor type 2 member 136): listed by NicheNet v1; predicted
124. Tas2r137: listed by NicheNet v1; predicted
125. Tas2r138: listed by NicheNet v1; predicted
126. Tas2r139: listed by NicheNet v1; predicted
127. Tas2r140 (Taste receptor type 2 member 140): listed by NicheNet v1; predicted
128. Tas2r144: listed by NicheNet v1; predicted
129. Thrap3 (Thyroid hormone receptor-associated protein 3): listed by Yuzwa 2016